# mesothelin
KEGG ortholog K20733
Symbol: MSLN

[Functional classification]
  KEGG Orthology (KO) > Brite Hierarchies > Protein families: genetic information processing > Membrane trafficking
  Membrane trafficking > Endocytosis > Others > Others

[Genes in model organisms]
  Homo sapiens (human): MSLN
  Mus musculus (house mouse): Msln
  Rattus norvegicus (rat): Msln
  Danio rerio (zebrafish): mslna

[References]
  Kojima T et al. Molecular cloning and expression of megakaryocyte potentiating factor cDNA. J Biol Chem 270:21984-90 (1995) PMID:7665620
